Pathway: adenosylcobalamin biosynthesis
Organism: Leptospira interrogans serogroup Icterohaemorrhagiae serovar copenhageni (strain Fiocruz L1-130)

Class: Cofactor biosynthesis

Member: Cobalamin biosynthesis protein CobD, gene cobD (LIC_20120), UniProt Q75FR2
  Location: Cell membrane; Multi-pass membrane protein
  Function: Converts cobyric acid to cobinamide by the addition of aminopropanol on the F carboxylic group.
  Evidence for the pathway: by sequence model

Sub-pathway: cob(II)yrinate a,c-diamide from sirohydrochlorin (anaerobic route)
Step 6 of 10: Cobalt-precorrin-5B C(1)-methyltransferase, gene cbiD (LIC_20132), UniProt P61986, EC 2.1.1.195
  Co-precorrin-5B + S-adenosyl-L-methionine = Co-precorrin-6A + S-adenosyl-L-homocysteine [RHEA:26285]
  Evidence for the pathway: by sequence model
Step 10 of 10: Cobyrinate a,c-diamide synthase, gene cbiA (LIC_20124), UniProt Q75FQ8, EC 6.3.5.11
  cob(II)yrinate + 2 L-glutamine + 2 ATP + 2 H2O = cob(II)yrinate a,c diamide + 2 L-glutamate + 2 ADP + 2 phosphate + 2 H(+) [RHEA:26289]
  Cofactors: Mg(2+)
  Evidence for the pathway: by sequence model

Sub-pathway: adenosylcobalamin from cob(II)yrinate a,c-diamide
Step 7 of 7: Adenosylcobinamide-GDP ribazoletransferase, gene cobS (LIC_13357), UniProt Q72M34, EC 2.7.8.26
  alpha-ribazole + adenosylcob(III)inamide-GDP = adenosylcob(III)alamin + GMP + H(+) [RHEA:16049]
  alpha-ribazole 5'-phosphate + adenosylcob(III)inamide-GDP = adenosylcob(III)alamin 5'-phosphate + GMP + H(+) [RHEA:23560]
  Cofactors: Mg(2+)
  Location: Cell inner membrane; Multi-pass membrane protein
  Function: Joins adenosylcobinamide-GDP and alpha-ribazole to generate adenosylcobalamin (Ado-cobalamin). Also synthesizes adenosylcobalamin 5'-phosphate from adenosylcobinamide-GDP and alpha-ribazole 5'-phosphate.
  Evidence for the pathway: by sequence model
